MNXR186210: phosphatidylcholine--dolichol O-acyltransferase

Reaction: Lecithin (MNXM1107699) + C80 dolichol (MNXM737448) = 2-Lysophosphatidylcholines (MNXM1108005)
Not balanced or not checked.
Compounds:
- Lecithin (MNXM1107699; seedM:cpd11624), C10H18NO8P*2, charge 0, SMILES [*]C(=O)OCC(COP(=O)([O-])OCC[N+](C)(C)C)OC([*])=O
- C80 dolichol (MNXM737448; metacycM:CPD-17840), C80H132O, charge 0, SMILES CC(C)=CCC/C(C)=C/CC/C(C)=C/CC/C(C)=C\CC/C(C)=C\CC/C(C)=C\CC/C(C)=C\CC/C(C)=C\CC/C(C)=C\CC/C(C)=C\CC/C(C)=C\CC/C(C)=C\CC/C(C)=C\CC/C(C)=C\CC/C(C)=C\CCC(C)CCO
- 2-Lysophosphatidylcholines (MNXM1108005; seedM:cpd21879), C9H19NO7P*, charge 0, SMILES [*]C(=O)OC[C@@H](O)COP(=O)([O-])OCC[N+](C)(C)C
EC numbers: 2.3.1.83 (phosphatidylcholine--dolichol O-acyltransferase)

The same reaction in each source database:
- ModelSEED rxn45280: Lecithin + DOLICHOL = 2-Lysophosphatidylcholines
